Relations of Homo sapiens alpha-N-acetylneuraminosyl-(2->3)-beta-D-galactosyl-(1->4)-beta-D-glucosyl-(1<->1')-N-acylsphingosine(1-) in Recon X, through Pathway Commons
The pairs below are inferred automatically from reactions and complexes. Any citations are for those, not for the pair itself.

alpha-N-acetylneuraminosyl-(2->3)-beta-D-galactosyl-(1->4)-beta-D-glucosyl-(1<->1')-N-acylsphingosine(1-) is produced from CMP-N-acetyl-beta-neuraminate(2-) [PMID 9822625, 10764824, 11030748, 16934889, 23290777, 34917767 and 1 more].
alpha-N-acetylneuraminosyl-(2->3)-beta-D-galactosyl-(1->4)-beta-D-glucosyl-(1<->1')-N-acylsphingosine(1-) is used to produce UDP(3-) [PMID 1601877, 7890749, 11018043, 23746551, 29802621]; alpha-Neu5NAc-(2->8)-alpha-Neu5NAc-(2->3)-beta-D-Gal-(1->4)-beta-D-Glc-(1<->1')-Cer [PMID 9199191]; beta-D-GalNAc-(1->4)-[alpha-Neu5Ac-(2->3)]-beta-D-Gal-(1->4)-beta-D-Glc-(1<->1')-Cer(1-) [PMID 1601877]; cytidine 5'-monophosphate(2-) [PMID 9199191].
alpha-N-acetylneuraminosyl-(2->3)-beta-D-galactosyl-(1->4)-beta-D-glucosyl-(1<->1')-N-acylsphingosine(1-) reacts with CMP-N-acetyl-beta-neuraminate(2-) [PMID 9199191]; UDP-N-acetyl-D-galactosamine(2-) [PMID 1601877, 7890749, 11018043, 23746551, 29802621].